L-cysteinyl-[NO transferase protein] (cpd43144) in ModelSEED biochemistry

Formed in:
- L-cysteinyl-[protein] + S-nitroso-L-cysteinyl-[NO transferase protein] <=> S-nitroso-L-cysteinyl-[protein] + L-cysteinyl-[NO transferase protein] (rxn56251)
Consumed in:
- O2 + L-hydroxyarginine + L-cysteinyl-[NO transferase protein] <=> H2O + H+ + Citrulline + S-nitroso-L-cysteinyl-[NO transferase protein] (rxn56248)
- NADPH + 2 O2 + L-Arginine + L-cysteinyl-[NO transferase protein] <=> 2 H2O + NADP + Citrulline + S-nitroso-L-cysteinyl-[NO transferase protein] (rxn56250)